CSNK1G3: pathway-derived functional interactions
Reactome functional interaction network. Organism: Homo sapiens.

- CSNK1G3 acts on [activation] FOXO1, GLI2, SFN, TP53, YWHAB, YWHAE, YWHAG, YWHAH, YWHAQ, YWHAZ.
- CSNK1G3 acts on [catalysis, same complex] APC, APC2, AXIN1, CTNNB1, PPP2CB, PPP2R5A, PPP2R5B, PPP2R5C, PPP2R5D, PPP2R5E.
- CSNK1G3 acts on and is inhibited (-) by [catalysis, inhibition] ARR3, ARRB1, ARRB2, SAG.
- CSNK1G3 is acted on by [catalysis, same complex] GSK3B.
- CSNK1G3 is functionally linked, without direction, to [same complex, shared input] BTRC, FBXW11.
- CSNK1G3 is functionally linked, without direction, to [same reaction] PRKACA.
- CSNK1G3 is inhibited by (-) [inhibition] CSNK2A2, CSNK2A3.